Compound: Dihydrochelerythrine
KEGG compound C23233
Also called: 12,13-Dihydrochelerythrine

Properties
Formula: C21H19NO4
Exact mass: 349.1314
Mol weight: 349.38

Reactions
6-Hydroxyallocryptopine <=> Dihydrochelerythrine + 2 H2O (R13761)
Dihydrochelerythrine + Oxygen <=> Chelerythrine + Hydrogen peroxide (R13762, EC 1.5.3.12)

Pathways
Isoquinoline alkaloid biosynthesis (map00950)
Biosynthesis of secondary metabolites (map01110)

Cross-references
CAS: 6880-91-7
PubChem: 533062697
